NAD(+) biosynthesis in Vibrio parahaemolyticus serotype O3:K6 (strain RIMD 2210633)

Class: Cofactor biosynthesis

Sub-pathway: NAD(+) from deamido-NAD(+) (ammonia route)
Step 1 of 1: NH(3)-dependent NAD(+) synthetase, gene nadE (VPA0412), UniProt Q87J41, EC 6.3.1.5
  deamido-NAD(+) + NH4(+) + ATP = AMP + diphosphate + NAD(+) + H(+) [RHEA:21188]
  Function: Catalyzes the ATP-dependent amidation of deamido-NAD to form NAD. Uses ammonia as a nitrogen source.
  Evidence for the pathway: by sequence model

Sub-pathway: nicotinate D-ribonucleotide from nicotinate
Step 1 of 1: Nicotinate phosphoribosyltransferase, gene pncB (VPA0309), UniProt Q87JE4, EC 6.3.4.21
  5-phospho-alpha-D-ribose 1-diphosphate + nicotinate + ATP + H2O = nicotinate beta-D-ribonucleotide + ADP + phosphate + diphosphate [RHEA:36163]
  Evidence for the pathway: by sequence model

Sub-pathway: quinolinate from iminoaspartate
Step 1 of 1: Quinolinate synthase, gene nadA (VP1063), UniProt Q87QT6, EC 2.5.1.72
  iminosuccinate + dihydroxyacetone phosphate => quinolinate + phosphate + 2 H2O + H(+) [RHEA:25888]
  Cofactors: [4Fe-4S] cluster
  Location: Cytoplasm
  Function: Catalyzes the condensation of iminoaspartate with dihydroxyacetone phosphate to form quinolinate.
  Evidence for the pathway: by sequence model
